ZMAT3: innate immunity interactions
Curated in InnateDB. Organism: Homo sapiens.

- ZMAT3 interacts with ACTA2 (physical association). anti tag coimmunoprecipitation, epithelial cell, embryonic kidney cell line, PMID 26186194
- ZMAT3 interacts with DCAF17 (physical association). anti tag coimmunoprecipitation, epithelial cell, embryonic kidney cell line, PMID 26186194
- ZMAT3 interacts with DICER1 (physical association). anti tag coimmunoprecipitation, epithelial cell, embryonic kidney cell line, PMID 26186194
- ZMAT3 interacts with FTO (physical association). anti tag coimmunoprecipitation, epithelial cell, embryonic kidney cell line, PMID 26186194
- ZMAT3 interacts with ISCA1 (physical association). anti tag coimmunoprecipitation, epithelial cell, embryonic kidney cell line, PMID 26186194
- ZMAT3 interacts with SF3A1 (physical association). anti tag coimmunoprecipitation, epithelial cell, embryonic kidney cell line, PMID 26186194
- ZMAT3 interacts with SUPV3L1 (physical association). anti tag coimmunoprecipitation, epithelial cell, embryonic kidney cell line, PMID 26186194
- ZMAT3 interacts with TARBP2 (physical association). anti tag coimmunoprecipitation, epithelial cell, embryonic kidney cell line, PMID 26186194